serotonin(out) + K(+)(in) + Na(+)(out) + H(+)(in) = serotonin(in) + K(+)(out) + Na(+)(in) + H(+)(out)
Rhea reaction RHEA:75839

Left side:
- serotonin [serotonin(1+)] (outside): CHEBI:350546; formula C10H13N2O, charge 1; SMILES [NH3+]CCc1c[nH]c2ccc(O)cc12
- K(+) [potassium(1+)] (inside): CHEBI:29103; formula K, charge 1; SMILES [K+]
- Na(+) [sodium(1+)] (outside): CHEBI:29101; formula Na, charge 1; SMILES [Na+]
- H(+) [hydron] (inside): CHEBI:15378; formula H, charge 1; SMILES [H+]
Right side:
- serotonin [serotonin(1+)] (inside): CHEBI:350546; formula C10H13N2O, charge 1; SMILES [NH3+]CCc1c[nH]c2ccc(O)cc12
- K(+) [potassium(1+)] (outside): CHEBI:29103; formula K, charge 1; SMILES [K+]
- Na(+) [sodium(1+)] (inside): CHEBI:29101; formula Na, charge 1; SMILES [Na+]
- H(+) [hydron] (outside): CHEBI:15378; formula H, charge 1; SMILES [H+]
Reaction SMILES (left to right): [NH3+]CCC1=CNC2=CC=C(O)C=C12.[K+].[Na+].[H+]>>[NH3+]CCC1=CNC2=CC=C(O)C=C12.[K+].[Na+].[H+]
Status: approved, transport across a membrane, chemically balanced.
Comment: The overall transport is believed to be electroneutral, hence the presence of protons in the equation.

Enzymes curated in Swiss-Prot (6 proteins, 6 organisms):
- Bos taurus (Bovine): SLC6A4, Sodium-dependent serotonin transporter (Q9XT49; physiological direction left-to-right; experimental; PMID:10407194)
- Cavia porcellus (Guinea pig): SLC6A4, Sodium-dependent serotonin transporter (O35899; physiological direction left-to-right; experimental; PMID:8601815)
- Homo sapiens (Human): SLC6A4, Sodium-dependent serotonin transporter (P31645; physiological direction left-to-right; experimental; PMID:10407194, PMID:12869649, PMID:21730057, PMID:27049939, PMID:27756841, PMID:34851672)
- Macaca mulatta (Rhesus macaque): SLC6A4, Sodium-dependent serotonin transporter (Q9MYX0; physiological direction left-to-right; experimental; PMID:11223167)
- Mus musculus (Mouse): Slc6a4, Sodium-dependent serotonin transporter (Q60857; physiological direction left-to-right; experimental; PMID:25600870, PMID:9547354)
- Rattus norvegicus (Rat): Slc6a4, Sodium-dependent serotonin transporter (P31652; physiological direction left-to-right; experimental; PMID:10407194, PMID:10716733, PMID:15627510, PMID:1944572, PMID:1948036, PMID:21730057, PMID:8601815)

Literature: PMID:27756841, PMID:31570504, PMID:728383, PMID:489585, PMID:6853478
